# Hdac1-Hspa2-Kctd19-Znf541 complex
Organism: Mus musculus
Source: CORUM 5.0

Subunits:
1. Hdac1
2. Hspa2
3. Kctd19
4. Znf541